Organism: Gallus gallus
Source: PhosphoSitePlus regulatory sites

Modified sites with a known effect (2):
- S364 phosphorylation: KAEEEVVsDEVEGPS | function: protein degradation; protein stabilization | note: phosphorylation of this site blocks Cx50 from the cleavage by caspase-3 | PMID 10702244; 18649174
- S395 phosphorylation: KASSRARsDDLTV__ | function: activity, induced | note: enhances Cx50 gap junction coupling | PMID 21454606

Protein: GJA8 (gap junction protein alpha 8)
Protein type: Channel, misc.; Membrane protein, integral; Membrane protein, multi-pass
UniProt: P36381
